Regulon: Tola_2572 regulon
Species: Tolumonas auensis DSM 9187
Database: RegPrecise 3
Regulator family: GntR/MocR
Regulator locus tag: Tola_2572
Regulog: Tola_2572 - Psychromonadaceae/Aeromonadales
Regulator type: Transcription factor
Size: 2 genes in 2 operons
Method: comparative genomics reconstruction; positions are relative to the first gene's start codon

Regulated operons:
Operon Tola_2572
  Sites: AATGACATATGTCAAT at -147 (score 5.8); ATTGATATATGTTATC at -48 (score 3.9)
  Tola_2572: Transcriptional regulator, GntR family
Operon COG2084
  Sites: GATAACATATATCAAT at -157 (score 3.9); ATTGACATATGTCATT at -58 (score 5.8)
  COG2084 (Tola_2573): 3-hydroxyisobutyrate dehydrogenase and related beta-hydroxyacid dehydrogenases
